Nuarimol
KEGG compound C11185

Properties
- Formula: C17H12ClFN2O
- Exact mass: 314.0622
- Mol weight: 314.74

Classification
- Pesticides > Pesticides > Fungicides > Pyrimidine fungicides

Cross-references
- CAS: 63284-71-9
- PubChem: 13366
- ChEBI: 7645
- NIKKAJI: J19.555C
